SynGO synapse annotation of Pip5k1c
Organism: Mus musculus
Type: Gene Ontology causal activity model
Rationale: Fig.4: "Interaction of PIP5Kγ661 with AP-2 Is Essential for the NMDA-Induced AMPA Receptor Endocytosis" Fig.5: "PIP5Kγ661 Activity Is Required for the NMDA-Induced AMPA Receptor Endocytosis" Fig.6: "Suppression of NMDA-Induced AMPA Receptor Endocytosis by Knockdown of PIP5Kγ661" Fig.7: "Suppression of Hippocampal CA1-LTD by Inhibiting the Interaction of PIP5Kγ661 with AP-2 and by Expression of Kinase-Dead PIP5Kγ661 Mutant". Experimental description: - "Culture of Hippocampal Neurons and Transfection: Hippocampi dissected from E16/17 ICR mice ..." - "Electrophysiology: Transverse hippocampal slices (300 μm thickness) were prepared from P14-21 ICR mice ..." - Overexpressed PIP5Kγ; Pip5k1c was of mouse species. Traced back to PMID:17290217: "To construct Flag- and Myc-tagged mammalian expression vectors for PIP5Kα, PIP5Kβ, PIP5Kγ635 and PIP5Kγ661, cDNAs were amplified from mouse brain total RNA using RT-PCR,.."
Gene products: Pip5k1c

Annotated activities:
1. activity of Pip5k1c [RNAi, cell fractionation, cell-based assay, confocal microscopy, over expression analysis, patch-clamp recording, qualitative western immunoblotting: PMID 22243752]
   part of: regulation of postsynaptic neurotransmitter receptor internalization (occurs in glutamatergic synapse (part of hippocampal formation)) [PMID 22243752]